cg2766 regulon
Corynebacterium glutamicum ATCC 13032, Abasy Atlas

Repressed targets (10):
- cg1421: weak evidence
- cg0533, O-succinylbenzoic acid--CoA ligase: weak evidence
- cg3344, hypothetical protein: weak evidence
- cg2290, glyoxalase/bleomycin resistance protein/dioxygenase: weak evidence
- ahpD (cg2674), alkylhydroperoxidase: weak evidence
- cg2675, ABC transporter ATPase: weak evidence
- cg2677, ABC-type dipeptide/oligopeptide/nickel transport system, permease component: weak evidence
- cg2676, ABC-type dipeptide/oligopeptide/nickel transport systems, permease component: weak evidence
- cg0534, hypothetical protein: weak evidence
- cg2678, ABC-type dipeptide/oligopeptide/nickel transport systems, component: weak evidence
